A biochemical reaction

Equation
Chenodeoxycholate + [Reduced NADPH---hemoprotein reductase] + Oxygen <=> Cholic acid + [Oxidized NADPH---hemoprotein reductase] + H2O

Compounds
  H2O (C00001, H2O)
  Oxygen (C00007, O2)
  Cholic acid (C00695, C24H40O5)
  Chenodeoxycholate (C02528, C24H40O4)
  [Reduced NADPH---hemoprotein reductase] (C03024)
  [Oxidized NADPH---hemoprotein reductase] (C03161)

Substrate-product pairs
  Cholic acid / Chenodeoxycholate (RC01218)

Name of this reaction: chenodeoxycholate,[reduced NADPH---hemoprotein reductase]:oxygen oxidoreductase (12alpha-hydroxylating)
KEGG reaction R12550

Enzymes
  1.14.18.9 4alpha-methylsterol monooxygenase (EC 1.14.14.139)
